Organism: Homo sapiens
Source: PhosphoSitePlus disease-associated sites

Proteins with increased modification (3):
- MAPK1 (mitogen-activated protein kinase 1): T190-p increased; PMID 19060905
- PPP2R5D (protein phosphatase 2 regulatory subunit B'delta): S573-p increased (S573 is increased in the setting of pressure overload-induced cardiac hypertrophy.); PMID 29294329
- DPF3 (double PHD fingers 3): S348-p increased (S348 phosphorylation is required for hypertrophy); PMID 26582913

Proteins with decreased modification (1):
- NOX4 (NADPH oxidase 4): Y566-p decreased; PMID 27525436

Proteins with other changes (2):
- PTPN11 (protein tyrosine phosphatase non-receptor type 11): S189-p ; T73-p ; PMID 25802336
- JPH2 (junctophilin 2): Y141-p mutation of site (Y141H); PMID 22389502

Disease: hypertrophic cardiomyopathy
